# WRAP73
Organism: Homo sapiens
Identifier: Q9P2S5
Protein name: WD repeat-containing protein WRAP73

Regulation collected from pathway and interaction resources:
E2F1 (Transcription factor E2F1) induces transcription of WRAP73 [DoRothEA-A, PAZAR, RegNetwork, TRED, DoRothEA confidence A; PMID 21310950]
SMARCA4 (SWI/SNF-related matrix-associated actin-dependent regulator of chromatin subfamily A member 4) regulates transcription of WRAP73 [PAZAR; PMID 19505939]
Binding partners, no direction known: CEP135 [HINT, IntAct, SPIKE; PMID 17353931, 26496610, 26638075, 33961781, 35709258, 17145710]; PFDN2 [HINT, SPIKE; PMID 17353931, 33961781, 17145710]; SSX2IP [HINT, IntAct; PMID 26545777, 26638075, 33961781, 26675238]

Intercellular roles and location: intracellular